Curated chemical-gene interactions, Comparative Toxicogenomics Database
Organism: Mus musculus

Effects on cell and tissue processes:
- the compound results in increased positive regulation of lipid metabolic process, in 3T3-L1 Cells (PMID 31086981)
- [the compound results in increased positive regulation of lipid metabolic process] which results in increased abundance of Triglycerides, in 3T3-L1 Cells (PMID 31086981)
- the compound results in increased positive regulation of peroxisome proliferator activated receptor signaling pathway, in 3T3-L1 Cells (PMID 31086981)

Compound: quizalofop-ethyl (MeSH C064835)
